MNXR204283: reaction in the MetaNetX namespace

Reaction: UDP + ganglioside GM1 = UDP-alpha-D-galactose + Ganglioside GM2 (d18:1/12:0)
Not balanced or not checked.
Compounds:
- UDP (MNXM1102128; chebi:58223), C9H11N2O12P2, charge -3, SMILES O=C1C=CN([C@@H]2O[C@H](COP(=O)([O-])OP(=O)([O-])[O-])[C@@H](O)[C@H]2O)C(=O)N1
- ganglioside GM1 (MNXM1563993; vmhM:gm1_hs), C56H95N3O31*, charge -1, SMILES [*]C(=O)N[C@@H](CO[C@@H]1O[C@H](CO)[C@@H](O[C@@H]2O[C@H](CO)[C@H](O[C@@H]3O[C@H](CO)[C@H](O)[C@H](O[C@@H]4O[C@H](CO)[C@H](O)[C@H](O)[C@H]4O)[C@H]3NC(C)=O)[C@H](O[C@]3(C(=O)[O-])C[C@H](O)[C@@H](NC(C)=O)[C@H]([C@H](O)[C@H](O)CO)O3)[C@H]2O)[C@H](O)[C@H]1O)[C@H](O)/C=C/CCCCCCCCCCCCC
- UDP-alpha-D-galactose (MNXM1104754; chebi:66914), C15H22N2O17P2, charge -2, SMILES O=C1C=CN([C@@H]2O[C@H](COP(=O)([O-])OP(=O)([O-])O[C@H]3O[C@H](CO)[C@H](O)[C@H](O)[C@H]3O)[C@@H](O)[C@H]2O)C(=O)N1
- Ganglioside GM2 (d18:1/12:0) (MNXM1371871; chebi:177482), C61H109N3O26, charge 0, SMILES CCCCCCCCCCCCC/C=C/[C@@H](O)[C@H](CO[C@@H]1O[C@H](CO)[C@@H](O[C@@H]2O[C@H](CO)[C@H](O[C@@H]3O[C@H](CO)[C@H](O)[C@H](O)[C@H]3NC(C)=O)[C@H](O[C@]3(C(=O)O)C[C@H](O)[C@@H](NC(C)=O)C([C@H](O)[C@H](O)CO)O3)[C@H]2O)[C@H](O)[C@H]1O)NC(=O)CCCCCCCCCCC

The same reaction in each source database:
- VMH B3GALT42g: UDP-D-galactose(2-) + N-acetyl-beta-D-galactosaminyl-(1->4)-[alpha-N-acetylneuraminosyl-(2->3)]-beta-D-galactosyl-beta-D-glucosyl-(11)-ceramide ani...  => h + UDP + ganglioside GM1
- VMH HMR_0829: UDP-D-galactose(2-) + N-acetyl-beta-D-galactosaminyl-(1->4)-[alpha-N-acetylneuraminosyl-(2->3)]-beta-D-galactosyl-beta-D-glucosyl-(11)-ceramide ani...  => h + UDP + ganglioside GM1
